Relations of Homo sapiens LINC00993 in Comparative Toxicogenomics Database, through Pathway Commons

LINC00993 is affected by aflatoxin B1 [PMID 30157460].